Glycan: Proteus mirabilis O20 O-antigen
KEGG glycan G12820
Also called: (Gal)1 (Glc)2 (GlcNAc)2 (*)2

Properties:
* Composition: (Gal)1 (Glc)2 (GlcNAc)2 (*)2

Cross-references:
* GlyTouCan: G10235UA
* JCGGDB: JCGG-STR018774

References:
* Kondakova AN et al. Structure of the neutral O-polysaccharide and biological activities of the lipopolysaccharide of Proteus mirabilis O20. Carbohydr Res 339:623-8 (2004) PMID:15013399
